TIMM10B (fracture callus 1 homolog (rat))
Signalling relations curated in SPIKE. Organism: Homo sapiens.

Interacts with: TIMM22 (Y2H) [PMID 17145710]; TIMM10 (Y2H) [PMID 17145710]; TIMM9 (Y2H) [PMID 17145710]